Pathway figure: Chemoenzymatic synthesis of heparin and Neoheparin starting from E.coli capsular polysaccharide heparosan
Paper: Engineering of routes to heparin and related polysaccharides. Ujjwal Bhaskar, et al. Appl Microbiol Biotechnol. ;93(1):1-16. PMC3252477, F6

Caption: Chemoenzymatic synthesis of heparin and Neoheparin starting from E.coli capsular polysaccharide heparosan. (A) This pathway for the chemoenzymatic synthesis of bioengineered heparin closely resembles the heparin/HS biosynthetic pathway. The chemical de-N-acelyltion/N-sulfonation reaction might be replaced by an enzymatic reaction relying on NDST (B) This pathway for the synthesis of Neoheparin requires selective desulfonation and resulfonation steps and affords some 3-O-sulfo glucuronic acid and iduronic acid residues not found in animal-derived heparin.
